MNXR164605: reaction in the MetaNetX namespace

Reaction: 2 a reduced ferredoxin [iron-sulfur] cluster (MNXM169) + H(+) (MNXM1) + 32-oxolanosterol (MNXM6859) + O2 (MNXM735438) = 2 an oxidized ferredoxin [iron-sulfur] cluster (MNXM178) + formate (MNXM39) + 4,4-dimethyl-5alpha-cholesta-8,14,24-trien-3beta-ol (MNXM726167) + H2O (WATER)
Mass and charge balanced.
Compounds:
- a reduced ferredoxin [iron-sulfur] cluster (MNXM169; metacycM:Reduced-ferredoxins), Fe2S2*8, charge 1, SMILES [*][*][Fe+2]1([*][*])[S-2][Fe+3]([*][*])([*][*])[S-2]1
- H(+) (MNXM1; mnx:PROTON), H, charge 1, SMILES [H+]
- 32-oxolanosterol (MNXM6859; chebi:166681), C30H48O2, charge 0, SMILES CC(C)=CCC[C@@H](C)[C@H]1CC[C@@]2(C=O)C3=C(CC[C@]12C)[C@@]1(C)CC[C@H](O)C(C)(C)[C@@H]1CC3
- O2 (MNXM735438; chebi:15379), O2, charge 0, SMILES O=O
- an oxidized ferredoxin [iron-sulfur] cluster (MNXM178; metacycM:Oxidized-ferredoxins), Fe2S2*8, charge 2, SMILES [*][*][Fe+3]1([*][*])[S-2][Fe+3]([*][*])([*][*])[S-2]1
- formate (MNXM39; chebi:15740), CHO2, charge -1, SMILES [H]C(=O)[O-]
- 4,4-dimethyl-5alpha-cholesta-8,14,24-trien-3beta-ol (MNXM726167; chebi:17813), C29H46O, charge 0, SMILES CC(C)=CCC[C@@H](C)[C@H]1CC=C2C3=C(CC[C@@]21C)[C@@]1(C)CC[C@H](O)C(C)(C)[C@@H]1CC3
- H2O (WATER; mnx:WATER), H2O, charge 0, SMILES [H]O[H]

The same reaction in each source database:
- MetaCyc RXN-20129: 30-oxolanosterol + 2 a reduced ferredoxin [iron-sulfur] cluster + dioxygen + H+ => 4,4-dimethyl-5-alpha-cholesta-8,14,24-trien-3-beta-ol + 2 an oxidized ferredoxin [iron-sulfur] cluster + H2O + formate
